The Triphenylphosphonium Ylide (TPPY) Family (TC 2.B.74)
========================================================

Transporter Classification Database family. Class 2: Electrochemical Potential-driven Transporters; subclass 2.B: Nonribosomally synthesized porters.

The Triphenylphosphonium Ylide (TPPY) [Ilide-type Protonophore] Family Triphenylphosphonium ylides are commonly used as key intermediates in the Wittig reaction. Based on the known acidities of stabilized ylide precursors, Kirsanov et al. 2023 proposed that a methylene group adjacent to phosphorus in these compounds could ensure proton shuttling across lipid membranes. Kirsanov et al. 2023 synthesized (decyloxycarbonylmethyl)triphenylphosphonium bromide (CMTPP-C(10)) by reaction of triphenylphosphine with decyl bromoacetate. This phosphonium salt precursor of the ester-stabilized phosphorus ylide along with its octyl (CMTPP-C(8)) and dodecyl (CMTPP-C(12)) analogues was found to be a carrier of protons in mitochondrial, chloroplast and artificial lipid membranes, suggesting that it can reversibly release hydrogen ions and diffuse through the membranes in both zwitterionic (ylide) and cationic forms. The CMTPP-C(10)-mediated electrical current across planar bilayer lipid membranes exhibited pronounced proton selectivity. Similar to conventional protonophores, known to uncouple electron transport and ATP synthesis, CMTPP-C(n) (n = 8, 10, 12) stimulated mitochondrial respiration, while decreasing membrane potential, at micromolar concentrations, thereby showing the classical uncoupling activity in mitochondria. CMTPP-C(12) also caused dissipation of the transmembrane pH gradient on chloroplast membranes. CMTPP-C(10) exhibited substantially lower toxicity in cell culture than C(12)TPP. Thus, a new class of ylide-type protonophores is described, which is of substantial interest due to promising therapeutic properties of uncouplers (Kirsanov et al. 2023).